A drug

Properties:
  Formula: C27H45MnN5O4
  Exact mass: 558.2852
  Mol weight: 558.62

Efficacy:
  Antineoplastic

Name of this drug: Rucosopasem manganese (USAN/INN)
KEGG drug D12461

Comment:
  Superoxide dismutase mimetic

Cross-references:
  CAS: 2081067-45-8
  PubChem: 497620874
